Salicylic Acid
Homo sapiens, Comparative Toxicogenomics Database, MeSH D020156

Salicylic Acid results in decreased activity of protein:
- SLC22A11, SLC22A6, SLC22A7, SLC22A9 (PMID 12388633)
- AKR1C1, AKR1C2, AKR1C3 (PMID 19010312)

Salicylic Acid results in increased expression of mRNA:
- AKR1C2, MAFF, MT1A, TXN (PMID 20491607)
- PSMB10, PSMB9 (PMID 23165153)

Salicylic Acid results in increased expression of protein:
- CXCL8 (PMID 31734321)
- IL1B (PMID 30842373)

Salicylic Acid results in increased phosphorylation of protein:
- CASP1 (PMID 30842373)

Salicylic Acid affects the activity of protein:
- CYP4A11 (PMID 37499995)

Salicylic Acid affects the expression of protein:
- ICAM1 (PMID 30842373)

Salicylic Acid results in decreased expression of mRNA:
- IL4 (PMID 11238116)

Salicylic Acid results in decreased secretion of protein:
- IL4 (PMID 11238116)

Salicylic Acid results in increased activity of protein:
- MPO (PMID 24060682)

Interactions in context:
- benzyloxycarbonylleucyl-leucyl-leucine aldehyde promotes the reaction [Salicylic Acid inhibits the reaction [AKR1C1 protein results in decreased susceptibility to Cisplatin]] (PMID 23165153)
- Salicylic Acid inhibits the reaction [AKR1C1 protein results in decreased susceptibility to Cisplatin] (PMID 23165153)
- Salicylic Acid inhibits the reaction [lipopolysaccharide, E coli O55-B5 results in increased secretion of CCL2 protein] (PMID 36416909)
- Salicylic Acid inhibits the reaction [lipopolysaccharide, E coli O55-B5 results in increased secretion of CXCL8 protein] (PMID 36416909)
- Potassium Chloride affects the reaction [Salicylic Acid affects the expression of ICAM1 protein] (PMID 30842373)
- Salicylic Acid inhibits the reaction [lipopolysaccharide, E coli O55-B5 results in increased secretion of IL12B protein] (PMID 36416909)
- Salicylic Acid inhibits the reaction [SLC16A1 protein results in increased uptake of Lactic Acid] (PMID 15804185)
- SLC22A11 protein results in increased uptake of Salicylic Acid (PMID 12388633)
- SLC22A6 protein results in increased uptake of Salicylic Acid (PMID 12388633)
- Salicylic Acid promotes the reaction [SLC22A7 protein results in increased export of Orotic Acid] (PMID 22981274)
- SLC22A7 protein results in increased uptake of Salicylic Acid (PMID 12388633)
- SLC22A9 protein results in increased uptake of Salicylic Acid (PMID 12388633)
- Salicylic Acid inhibits the reaction [lipopolysaccharide, E coli O55-B5 results in increased secretion of TNF protein] (PMID 36416909)
- UGT1A10 protein results in increased glucuronidation of Salicylic Acid (PMID 15117964)
- UGT1A3 protein results in increased glucuronidation of Salicylic Acid (PMID 15117964)
- UGT1A7 protein results in increased glucuronidation of Salicylic Acid (PMID 15117964)
- UGT1A8 protein results in increased glucuronidation of Salicylic Acid (PMID 15117964)

Effects on cell and tissue processes:
- [triphenylphosphine binds to n-decyl alcohol binds to Salicylic Acid] which results in increased aerobic respiration, in Mammary Glands, Human, Cell Line, Tumor (PMID 27554043)
- Salicylic Acid inhibits the reaction [Asbestos, Amosite results in increased apoptotic process], in Lung, Cell Line, Tumor (PMID 11329530)
- Salicylic Acid inhibits the reaction [Hydrogen Peroxide results in increased apoptotic process], in Lung, Cell Line, Tumor (PMID 11329530)
- Salicylic Acid results in decreased benzoate transport, in Caco-2 Cells (PMID 8140053)
- [Salicylic Acid results in decreased benzoate transport] which results in decreased transepithelial transport, in Caco-2 Cells (PMID 8140053)
- Butyrates promotes the reaction [Salicylic Acid results in increased cell death], in Ovary, Cell Line, Tumor (PMID 18575740)
- Salicylic Acid results in increased cell death, in Ovary, Cell Line, Tumor (PMID 18575740)
- Vorinostat promotes the reaction [Salicylic Acid results in increased cell death], in Ovary, Cell Line, Tumor (PMID 18575740)
- Salicylic Acid affects the reaction [[APOE protein affects the susceptibility to Cholesterol] which affects cholesterol biosynthetic process], in Plasma (PMID 21601209)
- [triphenylphosphine binds to n-decyl alcohol binds to Salicylic Acid] which results in decreased positive regulation of ATP biosynthetic process, in Mammary Glands, Human, Cell Line, Tumor (PMID 27554043)
- [triphenylphosphine binds to n-decyl alcohol binds to Salicylic Acid] which results in increased positive regulation of cell death, in Mammary Glands, Human, Cell Line, Tumor (PMID 27554043)
- [triphenylphosphinesilver binds to Salicylic Acid] which results in increased positive regulation of cell death, in MCF-7 Cells (PMID 22552402)
- [triphenylphosphinesilver binds to Salicylic Acid] which results in decreased positive regulation of cell population proliferation, in MCF-7 Cells (PMID 22552402)
- [triphenylphosphine binds to n-decyl alcohol binds to Salicylic Acid] which results in decreased positive regulation of mitochondrial membrane potential, in Mammary Glands, Human, Cell Line, Tumor (PMID 27554043)
- [triphenylphosphine binds to n-decyl alcohol binds to Salicylic Acid] which results in increased positive regulation of reactive oxygen species biosynthetic process, in Mammary Glands, Human, Cell Line, Tumor (PMID 27554043)
- Salicylic Acid results in increased reactive oxygen species biosynthetic process, in THP-1 Cells (PMID 30842373)
- Salicylic Acid affects the reaction [[APOE protein affects the susceptibility to Cholesterol] which affects triglyceride biosynthetic process], in Plasma (PMID 21601209)
